Schematic diagrams showing the mechanisms underlying anti-cancer effects of SSE
Samsoeum, a traditional herbal medicine, elicits apoptotic and autophagic cell death by inhibiting Akt/mTOR and activating the JNK pathway in cancer cells. Aeyung Kim, et al. BMC Complement Altern Med. 2013;13:233-233. PMC3849547, F8
